Zfp668: innate immunity interactions
Curated in InnateDB. Organism: Mus musculus.

- IL12A interacts with Zfp668 (transcriptional regulation; IL12A dna). affinity chromatography technology, macrophage, ascites, PMID 15539151; electrophoretic mobility shift assay, PMID 15539151
- Il12a interacts with Zfp668 (physical association; Il12a dna). chromatin immunoprecipitation assays, macrophage, ascites, PMID 15539151
- Il12a physically interacts with Zfp668 (physical interaction; Il12a dna). electrophoretic mobility shift assay, PMID 15539151